Proposed potential mechanism of action for MCIDP
Decapeptide Inducer Promotes the Conidiation of Phytopathogenic Magnaporthe oryzae via the Mps1 MAPK Signaling Pathway. Mengya Yang, et al. Int J Mol Sci. 2025 Jun;26(12). PMC12192705, F7

Proposed potential mechanism of action for MCIDP. MCIDP promotes conidial formation by increasing the gene expression in the Mps1 MAPK cascade signaling pathway

Text mining of the figure suggests these Homo sapiens genes: NR0B1, ABL2, RERE, RCBTB1, EHMT1, GOLGA6A, MAP2K1, IDUA, RPS27, TTK, MPEG1, VPS4B
